Increased, HIF-1 heterodimer
Key event 799, AOP-Wiki

Level of organisation: Cellular
Component: process gene expression (GO:0010467), object hypoxia-inducible factor 1 (Caenorhabditis elegans) (PR:G5EGD2), action increased
Component: process gene expression (GO:0010467), object hypoxia-inducible factor 1-alpha (PR:000008555), action increased
Upstream events: Inhibition, Prolyl hydroxylases; Increased, HIF-1 alpha transcription
Downstream events: Decreased, Aromatase (Cyp19a1) mRNA

Part of:
- Prolyl hydroxylase inhibition leading to reproductive dysfunction via increased HIF1 heterodimer formation (AOP 122, as key event)
- Unknown MIE leading to reproductive dysfunction via increased HIF-1alpha transcription (AOP 123, as key event)